Smyd1 (MGI:MGI:104790)
Organism: Mus musculus
Type: Gene Ontology causal activity model

Annotated activities:
- Smyd1 acts causally upstream of or within heart development [PMID 11923873]
- Smyd1 acts causally upstream of or within skeletal muscle cell differentiation [PMID 22147266]
- Smyd1 acts causally upstream of or within chromatin remodeling [PMID 11923873]
- Smyd1 acts causally upstream of or within negative regulation of DNA-templated transcription [PMID 11923873]
- Smyd1 has protein binding; input Hdac1 [PMID 11923873]
- Smyd1 has protein binding; input Hdac2 [PMID 11923873]
- Smyd1 has protein binding; input Hdac3 [PMID 11923873]
- Smyd1 has transcription corepressor activity [PMID 11923873]
Other statements:
- Smyd1 (located in cytoplasm) [PMID 11923873]
- Smyd1 (located in nucleus) [PMID 11923873]